vcell-hw1-c2 (Virtual Cell model, repository virtualcell/vcdb)

cloned from 'vcell-hw1-notton' owned by user bboras
cloned from 'AKARmyocyte' owned by user jsaucer
Saucerman et. al, Systems Analysis of PKA mediated phosphorylation gradients, submitted 2006

This model contains simulations for single-compartment simulations (all except those in Figure 3, which is available as AKARmyocyte_bidomain).

Compartments: cell; ec; membrane

Species
- light_spot_cell [cell]: initial ((pow(( - 75.0 + x),2.0) + pow(( - 55.0 + y),2.0)) < 400.0)
- cAMP_cell [cell]: initial 0.15
- DMNB_cAMP_cell [cell]: initial 3
- PDE_cAMP_cell [cell]: initial 0.0014
- PDE_cell [cell]: initial 0.012
- PKA_cAMP2_cell [cell]: initial 0.0014
- PKA_RcAMP2_cell [cell]: initial 0.22
- PKA_C_cell [cell]: initial 0.028
- PKA_C_AKAR_cell [cell]: initial 0.012
- PKI_cell [cell]: initial 0.0013
- PKA_cell [cell]: initial 0.94
- AKAR_cell [cell]: initial 9.5
- AKARp_cell [cell]: initial 0.9
- pp_cell [cell]: initial 0.59
- pp_AKARp_cell [cell]: initial 0.076
- PKA_cAMP1_cell [cell]: initial 0.0014
- PKA_C_PKI_cell [cell]: initial 0.18

Reactions
1. cAMP_photolysis: DMNB_cAMP_cell [cell] <=> cAMP_cell [cell]
   modifier: light_spot_cell [cell]
   rate = (kphot * light * DMNB_cAMP_cell)
   with kphot = 0.1 uM-1.s-1, light = (((t > ton_global_light) * (t < toff_global_light)) + ((t > ton_local_light) * (t < toff_local_light) * light_spot_cell)) uM, toff_local_light = 0 s, ton_local_light = 0 s, toff_global_light = 0 s, ton_global_light = 0 s
   in cell
2. reaction0: PDE_cell [cell] + cAMP_cell [cell] <=> PDE_cAMP_cell [cell]
   rate = (((Kf * PDE_cell) * cAMP_cell) - (Kr * PDE_cAMP_cell))
   with Kf = 1 s-1.uM-1, Kr = 1.3 s-1
   in cell
3. fwd1: PDE_cAMP_cell [cell] <=> PDE_cell [cell]
   rate = ((Kf * PDE_cAMP_cell) - (Kr * PDE_cell))
   with Kf = 5 s-1, Kr = 0 s-1
   in cell
4. reaction2: AKAR_cell [cell] + PKA_C_cell [cell] <=> PKA_C_AKAR_cell [cell]
   rate = (((Kf * AKAR_cell) * PKA_C_cell) - (Kr * PKA_C_AKAR_cell))
   with Kf = 1 s-1.uM-1, Kr = 21 s-1
   in cell
5. fwd2: PKA_C_AKAR_cell [cell] <=> AKARp_cell [cell] + PKA_C_cell [cell]
   rate = ((Kf * PKA_C_AKAR_cell) - ((Kr * AKARp_cell) * PKA_C_cell))
   with Kf = 54 s-1, Kr = 0 s-1.uM-1
   in cell
6. reaction4: AKARp_cell [cell] + pp_cell [cell] <=> pp_AKARp_cell [cell]
   rate = (((Kf * AKARp_cell) * pp_cell) - (Kr * pp_AKARp_cell))
   with Kf = 1 s-1.uM-1, Kr = 7 s-1
   in cell
7. fwd3: pp_AKARp_cell [cell] <=> pp_cell [cell] + AKAR_cell [cell]
   rate = ((Kf * pp_AKARp_cell) - ((Kr * pp_cell) * AKAR_cell))
   with Kf = 8.5 s-1, Kr = 0 s-1.uM-1
   in cell
8. reaction6: PKA_cell [cell] + cAMP_cell [cell] <=> PKA_cAMP1_cell [cell]
   rate = (((Kf * PKA_cell) * cAMP_cell) - (Kr * PKA_cAMP1_cell))
   with Kf = 1 s-1.uM-1, Kr = 9.14 s-1
   in cell
9. reaction8: PKA_cAMP2_cell [cell] <=> PKA_RcAMP2_cell [cell] + PKA_C_cell [cell]
   rate = ((Kf * PKA_cAMP2_cell) - ((Kr * PKA_RcAMP2_cell) * PKA_C_cell))
   with Kf = 0.23 s-1, Kr = 1 s-1.uM-1
   in cell
10. reaction9: PKA_C_cell [cell] + PKI_cell [cell] <=> PKA_C_PKI_cell [cell]
   rate = (((Kf * PKA_C_cell) * PKI_cell) - (Kr * PKA_C_PKI_cell))
   with Kf = 1 s-1.uM-1, Kr = 0.0002 s-1
   in cell
11. reaction7: PKA_cAMP1_cell [cell] + cAMP_cell [cell] <=> PKA_cAMP2_cell [cell]
   rate = (((Kf * PKA_cAMP1_cell) * cAMP_cell) - (Kr * PKA_cAMP2_cell))
   with Kf = 1 s-1.uM-1, Kr = 1.64 s-1
   in cell